DIA2 (DNA-binding SCF ubiquitin ligase subunit DIA2)
Saccharomyces cerevisiae, UbiBrowser, known E3 ligase substrates

E3 family: Other

Substrates (1):
- TEC1 (Tec1p): PMID 22199232
